# zotiraciclib
Type: synthetic organic

Targets:
- colony stimulating factor 1 receptor [CSF1R] (inhibitor, inhibition; pIC50 7.6; human; PMID 21860433)
- cyclin dependent kinase 1 [CDK1] (inhibitor, inhibition; pIC50 8.1; human; PMID 21860433)
- cyclin dependent kinase 2 [CDK2] (inhibitor, inhibition; pIC50 7.9-8.3; human; PMID 22148278, 21860433)
- cyclin dependent kinase 3 [CDK3] (inhibitor, inhibition; pIC50 8.1; human; PMID 21860433)
- cyclin dependent kinase 5 [CDK5] (inhibitor, inhibition; pIC50 8.4; human; PMID 21860433)
- cyclin dependent kinase 9 [CDK9] (inhibitor, inhibition; pIC50 8.5; human; PMID 21860433)
- fms related receptor tyrosine kinase 3 [FLT3] (inhibitor, inhibition; pIC50 7.2-7.7; human; PMID 22148278, 21860433)
- Janus kinase 1 [JAK1] (inhibitor, inhibition; pIC50 7.2; human; PMID 21860433)
- Janus kinase 2 [JAK2] (inhibitor, inhibition; pIC50 7.1-7.7; human; PMID 22148278, 21860433)
- tyrosine kinase 2 [TYK2] (inhibitor, inhibition; pIC50 7.8; human; PMID 21860433)